scyptolin A (cpd22671) in ModelSEED biochemistry

formula C45H69ClN8O14, charge 0, mass 980.0; SMILES CCCC(=O)N[C@@H](C)C(=O)N[C@H](C(=O)N[C@@H]1C(=O)N[C@@H](CC(C)C)C(=O)N[C@@H]2CCC(O)N(C2=O)[C@H]([C@H](C)O)C(=O)N(C)[C@@H](Cc2ccc(O)c(Cl)c2)C(=O)NC(C(C)C)C(=O)O[C@H]1C)[C@@H](C)O; InChIKey IZUSQHCHSMJXLV-KZVJGMRKSA-N

MetaCyc CPD-10407

Formed in:
- H2O [inside] + ATP [inside] + scyptolin A [outside] => ADP [inside] + Phosphate [inside] + H+ [inside] + scyptolin A [inside] (rxn18626, EC 3.6.3.23)